Reaction: 1,2-Diacyl-sn-glycerol(16:1(9Z)/20:4(5Z,8Z,11Z,14Z)) (MNXM1091528) + (5Z,8Z,11Z,14Z)-eicosatetraenoyl-CoA (MNXM1104493) = Triacylglycerol (16:1(9Z)/20:4(5Z,8Z,11Z,14Z)/20:4(5Z,8Z,11Z,14Z)) (MNXM1094201) + CoA (MNXM727276)
Not balanced or not checked.
Compounds:
- 1,2-Diacyl-sn-glycerol(16:1(9Z)/20:4(5Z,8Z,11Z,14Z)) (MNXM1091528; biggM:12dgr1619Z204n6)
- (5Z,8Z,11Z,14Z)-eicosatetraenoyl-CoA (MNXM1104493; chebi:57368), C41H62N7O17P3S, charge -4, SMILES CCCCC/C=C\C/C=C\C/C=C\C/C=C\CCCC(=O)SCCNC(=O)CCNC(=O)[C@H](O)C(C)(C)COP(=O)([O-])OP(=O)([O-])OC[C@H]1O[C@@H](N2C=NC3=C2N=CN=C3N)[C@H](O)[C@@H]1OP(=O)([O-])[O-]
- Triacylglycerol (16:1(9Z)/20:4(5Z,8Z,11Z,14Z)/20:4(5Z,8Z,11Z,14Z)) (MNXM1094201; biggM:tag1619Z204n6204n6)
- CoA (MNXM727276; chebi:57287), C21H32N7O16P3S, charge -4, SMILES CC(C)(COP(=O)([O-])OP(=O)([O-])OC[C@H]1O[C@@H](N2C=NC3=C2N=CN=C3N)[C@H](O)[C@@H]1OP(=O)([O-])[O-])[C@@H](O)C(=O)NCCC(=O)NCCS

The same reaction in each source database:
- BiGG: Coenzyme A + Triacylglycerol (16:1(9Z)/20:4(5Z,8Z,11Z,14Z)/20:4(5Z,8Z,11Z,14Z)) = C20:4-CoA + 1,2-Diacyl-sn-glycerol(16:1(9Z)/20:4(5Z,8Z,11Z,14Z))

Names: Acyl-CoA: diacylglycerol acyltransferase (16:1(9Z)/20:4(5Z,8Z,11Z,14Z)/20:4(5Z,8Z,11Z,14Z))

Source identifiers: BiGG ACOADAGAT_HDE_ARA_ARA_c
MetaNetX MNXR154266
